# zinc transporter
KEGG ortholog K16074
Symbol: zntB

## Functional classification
KEGG Orthology (KO) > Brite Hierarchies > Protein families: signaling and cellular processes > Transporters
Transporters > Other transporters > Pores ion channels

## Genes in model organisms
Escherichia coli K-12 MG1655: zntB
Pseudomonas aeruginosa PAO1: cmaX, PA1873

## Cross-references
COG: COG0598
GO: 0005385
TC: 1.A.35.4

## References
Tan K et al. Structure and electrostatic property of cytoplasmic domain of ZntB transporter. Protein Sci 18:2043-52 (2009) doi:10.1002/pro.215
Papp-Wallace KM and Maguire ME. Bacterial homologs of eukaryotic membrane proteins: the 2-TM-GxN family of Mg(2+) transporters. Mol Membr Biol 24:351-6 (2007) doi:10.1080/09687680701441883
Niegowski D and Eshaghi S. The CorA family: structure and function revisited. Cell Mol Life Sci 64:2564-74 (2007) doi:10.1007/s00018-007-7174-z
Worlock AJ and Smith RL. ZntB is a novel Zn2+ transporter in Salmonella enterica serovar Typhimurium. J Bacteriol 184:4369-73 (2002) doi:10.1128/JB.184.16.4369-4373.2002
